MNXR142617: OPET decarboxylase

Reaction: CO2 + 2-Hydroxyhepta-2-4-dienedioate = 5-Carboxy-2-oxohept-3-enedioate
Not balanced or not checked.
Compounds:
- CO2 (MNXM13; chebi:16526), CO2, charge 0, SMILES O=C=O
- 2-Hydroxyhepta-2-4-dienedioate (MNXM146251; biggM:2hh24dd)
- 5-Carboxy-2-oxohept-3-enedioate (MNXM730308; biggM:5cohe)

The same reaction in each source database:
- BiGG OPETDC (OPET decarboxylase): CO2 CO2 + 2-Hydroxyhepta-2-4-dienedioate = 5-Carboxy-2-oxohept-3-enedioate
- BiGG OPTCCL (5 carboxy 2 oxohept 3 enedioate decarboxylation): CO2 CO2 + 2-Hydroxyhepta-2-4-dienedioate = H+ + 5-Carboxy-2-oxohept-3-enedioate
